DLG1
Organism: Homo sapiens

Complexes listed under this subunit:
1. DLG1 x2 [PDB; PDB:4amh]
2. MPP7-DLG1-LIN7 complex: DLG1, MPP7 [Compleat; PMID 17237226]
3. LIN2-SAP97 complex: CASK, DLG1 [CORUM, Compleat; PMID 11865057]
4. MPP7-DLG1-LIN7A complex: LIN7A, DLG1, MPP7 [CORUM; PMID 17237226]
5. MPP7-DLG1-LIN7C complex: DLG1, MPP7, LIN7C [CORUM; PMID 17237226]
6. Lin2/CASK-SAP97 complex: CASK, DLG1, DLG2, DLG3 [Compleat; PMID 12351654]
7. Dlg3-Lin7-SAP97 complex: LIN7A, DLG1, DLG2, DLG3 [Compleat; PMID 12351654]
8. LIN2-LIN7-SAP97 complex: LIN7A, CASK, DLG1 [CORUM, Compleat; PMID 11865057]
9. SAP97-Cav-3-Kv1.5 complex: CAV3, DLG1, DLG2, DLG3 [Compleat; PMID 15277200]
10. LIN2-LIN7-SAP97-MINT1 complex: LIN7A, CASK, APBA1, DLG1 [CORUM, Compleat; PMID 11865057]
11. beta(1)-AR receptosome (ADRB1-SAP97-AKAP79-PRKAR2A): ADRB1, PRKAR2A, AKAP5, DLG1 [CORUM, Compleat; PMID 17170109]